# biflaviolin synthase
KEGG ortholog K13074
Symbol: CYP158A2
EC: 1.14.19.69

## Reactions catalysed
* 2 Flaviolin + 2 Reduced ferredoxin + 2 H+ + Oxygen <=> 3,3'-Biflaviolin + 2 Oxidized ferredoxin + 2 H2O (R08912)
* 2 Flaviolin + 2 Reduced ferredoxin + 2 H+ + Oxygen <=> 3,8'-Biflaviolin + 2 Oxidized ferredoxin + 2 H2O (R08913)

## Functional classification
* KEGG Orthology (KO) > Brite Hierarchies > Protein families: metabolism > Cytochrome P450
* Enzymes > 1. Oxidoreductases > 1.14  Acting on paired donors, with incorporation or reduction of molecular oxygen > 1.14.19  With oxidation of a pair of donors resulting in the reduction of O2 to two molecules of water > 1.14.19.69  biflaviolin synthase
* Cytochrome P450 > Cytochrome P450, bacteria type > CYP158 family

## Cross-references
* COG: COG2124

## References
* Zhao B et al. Role of active site water molecules and substrate hydroxyl groups in oxygen activation by cytochrome P450 158A2: a new mechanism of proton transfer. J Biol Chem 280:42188-97 (2005) doi:10.1074/jbc.M509220200
